# SEC61 complex
Type: complex
Organism: Homo sapiens
Identifier: SIGNOR-C368
Members: SEC61G, SEC61B, SEC61A1, SEC61A2

Curated causal relations that act on it:
- Signal peptidase complex, SEC11A variant (complex: SEC11A, SPCS1, SPCS3, SPCS2) up-regulates SEC61 complex (complex).
  Evidence (PMID 9585408; Homo sapiens): Using chemical cross-linking we show that Sec61beta not only interacts with subunits of the Sec61 complex but also with the 25-kD subunit of the signal peptidase complex (SPC25), thus demonstrating for the first time a tight interaction between the SPC and the Sec61 complex. Interestingly, the cross-links between Sec61beta and SPC25 and between Sec61beta and Sec61alpha depend on the presence of membrane-bound ribosomes, suggesting that these interactions are induced when translocation is initiated. We propose that the SPC is transiently recruited to the translocation site, thus enhancing its activity.
- Signal peptidase complex, SEC11C variant (complex: SEC11C, SPCS2, SPCS1, SPCS3) up-regulates SEC61 complex (complex).
  Evidence (PMID 9585408; Homo sapiens): Using chemical cross-linking we show that Sec61beta not only interacts with subunits of the Sec61 complex but also with the 25-kD subunit of the signal peptidase complex (SPC25), thus demonstrating for the first time a tight interaction between the SPC and the Sec61 complex. Interestingly, the cross-links between Sec61beta and SPC25 and between Sec61beta and Sec61alpha depend on the presence of membrane-bound ribosomes, suggesting that these interactions are induced when translocation is initiated. We propose that the SPC is transiently recruited to the translocation site, thus enhancing its activity.
- BOS complex, NOMO1 variant (complex: NOMO1, NCLN, TMEM147) stabilizes SEC61 complex (complex) by binding.
  Evidence (PMID 38896445; Homo sapiens): The protein translocon at the endoplasmic reticulum comprises the Sec61 translocation channel and numerous accessory factors that collectively facilitate the biogenesis of secretory and membrane proteins. The PAT, GEL, and BOS complexes are recruited to the ribosome-Sec61 complex at a later stage of multipass biogenesis to form the multipass translocon (MPT). The function of the BOS complex is unclear, but its contacts with Sec61 and the ribosome may facilitate multipass translocon (MPT) assembly or stability
- BOS complex, NOMO2 variant (complex: NCLN, TMEM147, NOMO2) stabilizes SEC61 complex (complex) by binding.
  Evidence (PMID 38896445; Homo sapiens): The protein translocon at the endoplasmic reticulum comprises the Sec61 translocation channel and numerous accessory factors that collectively facilitate the biogenesis of secretory and membrane proteins. The PAT, GEL, and BOS complexes are recruited to the ribosome-Sec61 complex at a later stage of multipass biogenesis to form the multipass translocon (MPT). The function of the BOS complex is unclear, but its contacts with Sec61 and the ribosome may facilitate multipass translocon (MPT) assembly or stability
- BOS complex, NOMO3 variant (complex: TMEM147, NOMO3, NCLN) stabilizes SEC61 complex (complex) by binding.
  Evidence (PMID 38896445; Homo sapiens): The protein translocon at the endoplasmic reticulum comprises the Sec61 translocation channel and numerous accessory factors that collectively facilitate the biogenesis of secretory and membrane proteins. The PAT, GEL, and BOS complexes are recruited to the ribosome-Sec61 complex at a later stage of multipass biogenesis to form the multipass translocon (MPT). The function of the BOS complex is unclear, but its contacts with Sec61 and the ribosome may facilitate multipass translocon (MPT) assembly or stability
- TRAP complex (complex: SSR4, SSR3, SSR1, SSR2) stabilizes SEC61 complex (complex) by binding.
  Evidence (PMID 28218252; Homo sapiens): In eukaryotic cells, one-third of all proteins must be transported across or inserted into the endoplasmic reticulum (ER) membrane by the ER protein translocon. The translocon-associated protein (TRAP) complex is an integral component of the translocon, assisting the Sec61 protein-conducting channel by regulating signal sequence and transmembrane helix insertion in a substrate-dependent manner.
- SEC61A1 (Protein transport protein Sec61 subunit alpha isoform 1) is a component of SEC61 complex (complex).
  Evidence (PMID 33925740; in vitro): The heterotrimeric Sec61 complex of the ER membrane represents the major entry point for precursor polypeptides into the membrane or lumen of the ER
- SEC61A2 (Protein transport protein Sec61 subunit alpha isoform 2) is a component of SEC61 complex (complex).
  Evidence (PMID 33925740; in vitro): The heterotrimeric Sec61 complex of the ER membrane represents the major entry point for precursor polypeptides into the membrane or lumen of the ER
- SEC61B (Protein transport protein Sec61 subunit beta) is a component of SEC61 complex (complex).
  Evidence (PMID 33925740; in vitro): The heterotrimeric Sec61 complex of the ER membrane represents the major entry point for precursor polypeptides into the membrane or lumen of the ER
- SEC61G (Protein transport protein Sec61 subunit gamma) is a component of SEC61 complex (complex).
  Evidence (PMID 33925740; in vitro): The heterotrimeric Sec61 complex of the ER membrane represents the major entry point for precursor polypeptides into the membrane or lumen of the ER